One subsystem of Flahaut2013 - Genome-scale metabolic model of L.lactis (MG1363) (BioModels MODEL1310300000), a genome-scale metabolic model of Lactococcus lactis: 4 reactions and 4 genes.

reaction | equation | compartment | EC | gene rule | PMID
glucose 1 phosphate thymidylyltransferase | dTTP + D Glucose 1 phosphate + H => dTDPglucose + Diphosphate | cytoplasm | - | llmg_0206 | -
dTDPglucose 4 6 dehydratase | dTDPglucose => dTDP 4 dehydro 6 deoxy D glucose + H2O | cytoplasm | 4.2.1.46 | llmg_0209 | -
dTDP 4 dehydrorhamnose 3 5 epimerase | dTDP 4 dehydro 6 deoxy D glucose <=> dTDP 4 dehydro 6 deoxy L mannose | cytoplasm | 5.1.3.13 | llmg_0207 | -
UDPgalactopyranose mutase | UDPgalactose => UDP D galacto 1 4 furanose | cytoplasm | 5.4.99.9 | llmg_0224 | -

Genes: llmg_0206, llmg_0207, llmg_0209, llmg_0224

Subsystem: Cell Envelope Biosynthesis